Phosphonate and phosphinate metabolism in Kluyveromyces lactis NRRL Y-1140
Subsystem of OptFlux repository model iOD907, a genome-scale metabolic model of Kluyveromyces lactis NRRL Y-1140. It holds 1 reaction and 1 gene.

1. R04920 C3 (CMP-2-aminoethylphosphonate+Diacylglycerol=>CMP+Diacylglyceryl-2-aminoethylphosphonate) (01397), EC 2.7.8.1
   C00165 Diacylglycerol + C05673 CMP-2-aminoethylphosphonate → C05675 Diacylglyceryl-2-aminoethylphosphonate + C00055 CMP  (cytoplasmic)
   Genes: CPT1_KLULA_KLLA0F24354g
   KEGG R04920